Mitochondrial Oxidative Stress Alters a Pathway in Caenorhabditis elegans Strongly Resembling That of Bile Acid Biosynthesis and Secretion in Vertebrates
Mitochondrial Oxidative Stress Alters a Pathway in Caenorhabditis elegans Strongly Resembling That of Bile Acid Biosynthesis and Secretion in Vertebrates. Ju-Ling Liu, et al. PLoS Genet. 2012 Mar;8(3):e1002553. PMC3305355, F6

See for further explanation.

Possible Caenorhabditis elegans genes, matched automatically to the figure's text: clk-1, tat-2, dsc-4
